Direct reversal repair
Homo sapiens pathway, WikiPathways WP4931
Classified as: DNA repair pathway; regulatory pathway

Direct reversal repair is a mechanism of repair where the damaged area or lesion is repaired directly by specialized proteins. It does not involve breakage of the phosphodiester backbone and doesn't require a reference template unlike the other single-strand repair mechanism.  Methylation of guanine bases is directly reversed by the protein methyl guanine methyl transferase (MGMT). This is an expensive process because each MGMT molecule can be used only once. Methylation of the bases cytosine and adenine  is repaired by ALKBH2 and ALKBH3.

This pathway is based on information from REPAIRtoire (https://repairtoire.genesilico.pl/Pathway/13/) and Wikipedia (https://en.wikipedia.org/wiki/DNA_repair).

Interactions:
- Damaged base with CH2OH group; 5'; 5'; 3'; 3' is converted to 5'; 5'; 3'; 3'; Native DNA (catalysed by (ALKBH2, ALKBH3))
- 5'; 5'; 3'; 3'; Damaged base with CH3 group is converted to 5'; 5'; 3'; 3'; Native DNA (catalysed by MGMT)

Genes and proteins (3): ALKBH2, ALKBH3, MGMT

Literature for components:
- ALKBH2: PMID 35956910
- ALKBH3: PMID 26930515
- MGMT: PMID 38254819
References:
- Kanazhevskaya LY et al. (2022) Conformational Dynamics of Human ALKBH2 Dioxygenase in the Course of DNA Repair as Revealed by Stopped-Flow Fluorescence Spectroscopy. Molecules. PMID 35956910
- Direct reversal repair REPAIRtoire. URL https://repairtoire.genesilico.pl/Pathway/13/
- Gutierrez R et al. (2024) Lack of mismatch repair enhances resistance to methylating agents for cells deficient in oxidative demethylation. J Biol Chem. PMID 38925328
- You C et al. (2016) Roles of Aag, Alkbh2, and Alkbh3 in the Repair of Carboxymethylated and Ethylated Thymidine Lesions. ACS Chem Biol. PMID 26930515
- Gutierrez R et al. (2021) DNA direct reversal repair and alkylating agent drug resistance. Cancer Drug Resist. PMID 35582025
- Fang Q (2024) The Versatile Attributes of MGMT: Its Repair Mechanism, Crosstalk with Other DNA Repair Pathways, and Its Role in Cancer. Cancers (Basel). PMID 38254819